hsa-miR-1205
Homo sapiens, miRTarBase

Content: experimentally tested microRNA to target interactions; genes are those of the organism named

Repressed targets with strong evidence (3):
- E2F1 (E2F transcription factor 1): Luciferase reporter assay, Western blotting, qRT-PCR, Immunoprecipitaion (IP) (site ACCUCUGUGUGUGCACUGCAGAC); PMID 35994229
- AGO2 (argonaute RISC catalytic component 2): Luciferase reporter assay, Western blotting, Microarray, Immunohistochemistry (IHC), qRT-PCR, Flow cytometry; PMID 31955010
- UCA1 (urothelial cancer associated 1): Luciferase reporter assay, Western blotting, Microarray, Immunohistochemistry (IHC), qRT-PCR, Flow cytometry; PMID 31955010

Weak evidence from HITS-CLIP, PMID 19536157 (7):
ABHD12, CCNQ, CFAP73, DCC, FBXL20, NLRC5, SLC4A2

Weak evidence from HITS-CLIP, PMID 23313552 (6):
GDPD5, NUP35, MTA1, STX16, PHLDA2, TMED10

Weak evidence from HITS-CLIP, PMID 23706177 (1):
- GSTO2 (glutathione S-transferase omega 2)

Weak evidence from HITS-CLIP, PMID 23824327 (12):
CEP43, CSNK2A1, GCC1, GGA2, JPH2, KDELR1, LY6G6E, MRS2, SLC6A4, SMOC2, TENT5B, UBE2H

Weak evidence from HITS-CLIP, PMID 28735896 (1):
- PRDM11 (PR/SET domain 11)

Weak evidence from PAR-CLIP, PMID 20371350 (5):
- DLC1 (DLC1 Rho GTPase activating protein)
- LSM14A (LSM14A mRNA processing body assembly factor)
- POLDIP2 (DNA polymerase delta interacting protein 2)
- PTBP1 (polypyrimidine tract binding protein 1)
- SF1 (splicing factor 1)

Weak evidence from PAR-CLIP, PMID 21572407 (7):
- HOXA13 (homeobox A13)
- SLC35F5 (solute carrier family 35 member F5)
- PICALM (phosphatidylinositol binding clathrin assembly protein)
- RUFY2 (RUN and FYVE domain containing 2)
- EIF1AX (eukaryotic translation initiation factor 1A X-linked)
- RAB1A (RAB1A, member RAS oncogene family)
- RNF11 (ring finger protein 11)

Weak evidence from PAR-CLIP, PMID 22012620 (3):
- ENPP2 (ectonucleotide pyrophosphatase/phosphodiesterase 2)
- CAPN1 (calpain 1)
- SNRPD3 (small nuclear ribonucleoprotein D3 polypeptide)

Weak evidence from PAR-CLIP, PMID 22100165 (1):
- HSD17B12 (hydroxysteroid 17-beta dehydrogenase 12)

Weak evidence from PAR-CLIP, PMID 23446348 (6):
ATG12, CRKL, SESN2, SMARCE1, USP46, ZNF442

Weak evidence from PAR-CLIP, PMID 23592263 (27):
RNF38, TOR2A, MTRF1L, NR6A1, COPS7B, MSI1, PDPR, ZNF317, H2BC12, PRDX5, THBS1, LAMA5, TNFAIP1, TRMT6, UBE2G1, CLASP1, RAB5B, SETD1B, VGLL4, SKI, F2RL3, ENPP5, SLC35F6, HACD2, KCTD2,
ARL5C, ZDHHC6

Weak evidence from PAR-CLIP, PMID 24398324 (2):
PISD TSLIG3A

Weak evidence from PAR-CLIP, PMID 26701625 (20):
- ANKS1A (ankyrin repeat and sterile alpha motif domain containing 1A)
- BCAP31 (B cell receptor associated protein 31)
- FBXL18 (F-box and leucine rich repeat protein 18)
- FEM1A (fem-1 homolog A)
- GPATCH3 (G-patch domain containing 3)
- HDAC5 (histone deacetylase 5)
- KCNH2 (potassium voltage-gated channel subfamily H member 2)
- LMNB2 (lamin B2)
- LRRC58 (leucine rich repeat containing 58)
- NFIC (nuclear factor I C)
- NOC2L (NOC2 like nucleolar associated transcriptional repressor)
- NUP98 (nucleoporin 98 and 96 precursor)
- PEA15 (proliferation and apoptosis adaptor protein 15)
- PKM (pyruvate kinase M1/2)
- POLR2E (RNA polymerase II, I and III subunit E)
- PPP2R5D (protein phosphatase 2 regulatory subunit B'delta)
- RUSF1 (RUS family member 1)
- SBNO1 (strawberry notch homolog 1)
- SELENON (selenoprotein N)
- SLC7A1 (solute carrier family 7 member 1)

Weak evidence from PAR-CLIP, PMID 27292025 (3):
- HES6 (hes family bHLH transcription factor 6)
- COTL1 (coactosin like F-actin binding protein 1)
- ATOH8 (atonal bHLH transcription factor 8)
